Pathway: glycerophospholipid metabolism
Organism: Thiobacillus denitrificans (strain ATCC 25259 / T1)

Class: Membrane lipid metabolism

Member: Glycerol-3-phosphate dehydrogenase [NAD(P)+], gene gpsA (Tbd_2404), UniProt Q3SG93, EC 1.1.1.94
  dihydroxyacetone phosphate + NADH + H(+) => sn-glycerol 3-phosphate + NAD(+) [RHEA:11092]
  dihydroxyacetone phosphate + NADPH + H(+) => sn-glycerol 3-phosphate + NADP(+) [RHEA:11096]
  Location: Cytoplasm
  Evidence for the pathway: by sequence model
